# NT1
Organism: Drosophila melanogaster
Protein name: Neurotrophin 1

Receptors in cell-cell communication lists:
Tl (Protein toll): listed by FlyPhoneDB, FlyPhoneDB2; Toll signaling pathway; high rank; annotation
Toll-6 (Toll-like receptor 6): listed by FlyPhoneDB, FlyPhoneDB2; other; high rank; annotation
Toll-7 (Toll-like receptor 7): listed by FlyPhoneDB, FlyPhoneDB2; Toll signaling pathway; high rank; annotation
kek6: listed by FlyPhoneDB, FlyPhoneDB2; other; high rank; annotation